UDP-alpha-D-xylose(2-) (Homo sapiens): relations recorded in Recon X
The pairs below are inferred automatically from reactions and complexes. Any citations are for those, not for the pair itself.

UDP-alpha-D-xylose(2-) is produced from UDP-alpha-D-glucuronate(3-) [PMID 4293108, 8496172, 11877387].
UDP-alpha-D-xylose(2-) is used to produce UDP(3-) [PMID 8496172, 11087729, 11099377, 12512856, 15294915, 15461586 and 4 more].